Organism: Homo sapiens
Category: Drug Action

Compounds and other labels in the diagram:
Proparacaine

Pathway: Proparacaine Drug Metabolism Action Pathway (PW144914)